# transient receptor potential cation channel subfamily M member 7
KEGG ortholog K04982
Symbol: TRPM7, CHAK1
EC: 2.7.11.1

Pathways
  Necroptosis (map04217)
  Cellular senescence (map04218)
  NOD-like receptor signaling pathway (map04621)
  Mineral absorption (map04978)

Diseases
  Amyotrophic lateral sclerosis (ALS) (H00058)

Functional classification
  KEGG Orthology (KO) > Brite Hierarchies > Protein families: metabolism > Protein kinases
  KEGG Orthology (KO) > Brite Hierarchies > Protein families: signaling and cellular processes > Ion channels
  Enzymes > 2. Transferases > 2.7  Transferring phosphorus-containing groups > 2.7.11  Protein-serine/threonine kinases > 2.7.11.1  non-specific serine/threonine protein kinase
  Protein kinases > Serine/threonine kinases: Other > Alpha family [OT]
  Ion channels > Voltage-gated cation channels > Transient receptor potential channel (TRP)

Genes in model organisms
  Homo sapiens (human): TRPM7
  Mus musculus (house mouse): Trpm7
  Rattus norvegicus (rat): Trpm7
  Danio rerio (zebrafish): trpm7

Cross-references
  GO: 0005262
  TC: 1.A.4.5.1

References
  Schmitz C et al. Regulation of vertebrate cellular Mg2+ homeostasis by TRPM7. Cell 114:191-200 (2003) doi:10.1016/S0092-8674(03)00556-7
  Nadler MJ et al. LTRPC7 is a Mg.ATP-regulated divalent cation channel required for cell viability. Nature 411:590-5 (2001) doi:10.1038/35079092
